# Trientine
KEGG drug group DG03071

Class:
  Vitamin and mineral
  DG01692  Chelator

Members:
  D00736  Trientine hydrochloride (JP19/USP)  <JP/US>
  D11649  Trientine tetrahydrochloride (USAN)  <US>

Comment:
  ATC code: A16AX12
